Candidate Homo sapiens genes, from OCR of the figure and alias matching: MAL, CAT, CIT

Caption: Metabolic pathway for the production of 3-amino-4-hydroxybenzoic acid (3,4-AHBA) and related metabolites. Genes deleted from the chromosome of C. glutamicum strain KT01 are indicated in rounded rectangles
Paper: Enhanced production of γ-amino acid 3-amino-4-hydroxybenzoic acid by recombinant Corynebacterium glutamicum under oxygen limitation. Hideo Kawaguchi, et al. Microb Cell Fact. 2021;20:228. PMC8697445, F1
Pathway figure: Enhanced production of Gamma-amino acid 3-amino-4-hydroxybenzoic acid by recombinant Corynebacterium glutamicum under oxygen limitation
